(R)-3-Hydroxy-3-methyl-2-oxopentanoate
KEGG compound C14463
Also called: (R)-3-Hydroxy-3-methyl-2-oxopentanoic acid

Properties
  Formula: C6H10O4
  Exact mass: 146.0579
  Mol weight: 146.14

Reactions
  (R)-2,3-Dihydroxy-3-methylpentanoate + NADP+ <=> (R)-3-Hydroxy-3-methyl-2-oxopentanoate + NADPH + H+ (R05068, EC 1.1.1.86)
  (S)-2-Aceto-2-hydroxybutanoate <=> (R)-3-Hydroxy-3-methyl-2-oxopentanoate (R05069, EC 1.1.1.86, 5.4.99.3)

Pathways
  Valine, leucine and isoleucine biosynthesis (map00290)
  Biosynthesis of secondary metabolites (map01110)
  2-Oxocarboxylic acid metabolism (map01210)

Modules
  Valine/isoleucine biosynthesis, pyruvate => valine / 2-oxobutanoate => isoleucine (M00019)
  Isoleucine biosynthesis, threonine => 2-oxobutanoate => isoleucine (M00570)

Classification
  Lipids > FA  Fatty acyls > FA01 Fatty Acids and Conjugates > FA0105 Hydroxy fatty acids

Cross-references
  PubChem: 17395463
  LIPIDMAPS: LMFA01050457
  NIKKAJI: J2.788.388E
